Candidate Homo sapiens genes, from OCR of the figure and alias matching: REL, RB1, CHAT

Caption: (1) Prevention of Aβ formation and Amelioration of Aβ cytotoxicity. In the non-amyloidogenic pathway, α-secretase (α-sec) cleaves amyloid precursor protein (APP) within the Aβ domain, therefore precludes the formation of Aβ. In the amyloidogenic pathway, β-secretase (β-sec) and γ-secretase cleaves APP to produce Aβ. (2). Reduction of intracellular calcium overload. Increased calcium entered cells via the voltage-gated calcium channel currents (VGCC), resulting in calcium overload. (3) Regulation of Tau protein phosphorylation. In AD, there is a reduction in the ability of Tau to bind to tubulin and promote microtubule assembly. Hyperphosphorylated Tau contributes to the destabilization of microtubules and ultimately the formation of neurofibrillary tangle (NFT). (4) Increasing the activation of the cholinergic nervous system. Acetylcholine (ACh) is synthesized in the cytosol of cholinergic presynaptic neurons from choline and acetyl-coenzyme A (acetyl-CoA) by the enzyme choline acetyltransferase (ChAT) and is then transferred into synaptic vesicles. In the synaptic cleft, ACh is rapidly hydrolyzed by the enzyme acetylcholinesterase (AChE), releasing acetate and choline. Red arrow, promotion; green arrow, inhibition.
Paper: Therapeutic Potential and Cellular Mechanisms of Panax Notoginseng on Prevention of Aging and Cell Senescence-Associated Diseases. Haiping Zhao, et al. Aging Dis. 2017 Dec;8(6):721-739. PMC5758348, F2
Pathway figure: Illustration of the cellular and molecular targets of total and individual Panax notoginseng saponins (PNS) on neural cells destroyed by Alzheimer's disease
